Enzyme: Deleted entry
EC 2.6.1.91
Class: Transferases > Transferring nitrogenous groups > Transaminases

Comment:
Deleted entry: UDP-4-amino-4,6-dideoxy-N-acetyl-alpha-D-glucosamine transaminase. Identical to EC 2.6.1.34, UDP-N-acetylbacillosamine transaminase.

History:
EC 2.6.1.91 created 2011, deleted 2013
